Increase, Cytotoxicity
Key event 768, AOP-Wiki

Level of organisation: Cellular
Cell type: eukaryotic cell
Component: process cell death (GO:0008219), action increased
Component: process leukocyte mediated cytotoxicity (GO:0001909), action increased
Upstream events: Peptide Oxidation; Decrease, Intracellular pH
Downstream events: Increase, hepatocellular adenomas and carcinomas; Increase, Tissue Degeneration, Necrosis & Atrophy
Taxa (evidence): Rattus sp. ABTC 42503 (high), mouse (high), human (moderate)

Part of:
- Inhibition of pyruvate dehydrogenase kinase leading to hepatocellular adenomas and carcinomas (in mouse and rat) (AOP 108, as key event)
- Intracellular Acidification Induced Olfactory Epithelial Injury Leading to Site of Contact Nasal Tumors (AOP 136, as key event)
- Binding of electrophilic chemicals to SH(thiol)-group of proteins and /or to seleno-proteins involved in protection against oxidative stress leads to chronic kidney disease (AOP 284, as key event)

How it works:
Reductions in cellular pH that exceed homeostatic controls leads to denatured/dysfunctional cellular apparatus (enzymes)[1] and cell death[2].

How it is measured or detected:
Cytotoxicity is measured in vitro using one of many available standardized methods, including the release of the intracellular enzyme lactate dehydrogenase[3], alkaline phosphatase[4] cell counts [5], mitochondrial function[6] and dye exclusion assays[7].
Cytotoxicity is measured in vivo by histopathological evaluation of tissue. The presence of dead cells and/or cellular debris is direct evidence of cytotoxicity at the time of tissue sampling. Histological evidence of previous cytotoxicity is reported as tissue degeneration and/or atrophy.

Taxonomic applicability:
Cell death is the inevitable outcome of sufficient cellular disruption in any living cell. Cytotoxicity has been observed in the olfactory epithelium of rats and mice exposed by inhalation to one or more of the listed chemical initiators. Cytotoxicity is expected in humans based conserved properties of the of the olfactory epithelium across species.

References:
- ↑ Bogdanffy (2002). Vinyl acetate-induced intracellular acidification: implications for risk assessment. Toxicol Sci. 66: 320-326
- ↑ Bogdanffy (2002). Vinyl acetate-induced intracellular acidification: implications for risk assessment. Toxicol Sci. 66: 320-326, Izumi, Torigoe, Ishiguchi, Uramoto, Yoshida, Tanabe, Ise, Murakami, Yoshida, Nomoto and Kohno (2003). Cellular pH regulators: potentially promising molecular targets for cancer chemotherapy. Cancer Treat Rev. 29: 541-549, Fais (2010). Proton pump inhibitor-induced tumour cell death by inhibition of a detoxification mechanism. J Intern Med. 267: 515-525
- ↑ (2008). Principles and Methods of Toxicology. Boca Raton, FL, Taylor and Francis: 2193
- ↑ Kuykendall, Taylor and Bogdanffy (1993). Cytotoxicity and DNA-protein crosslink formation in rat nasal tissues exposed to vinyl acetate are carboxylesterase-mediated. Toxicol Appl Pharmacol. 123: 283-292
- ↑ Theiszova, Jantova, Dragunova, Grznarova and Palou (2005). Comparison the cytotoxicity of hydroxyapatite measured by direct cell counting and MTT test in murine fibroblast NIH-3T3 cells. Biomed Pap Med Fac Univ Palacky Olomouc Czech Repub. 149: 393-396, (2008). Principles and Methods of Toxicology. Boca Raton, FL, Taylor and Francis: 2193
- ↑ Theiszova, Jantova, Dragunova, Grznarova and Palou (2005). Comparison the cytotoxicity of hydroxyapatite measured by direct cell counting and MTT test in murine fibroblast NIH-3T3 cells. Biomed Pap Med Fac Univ Palacky Olomouc Czech Repub. 149: 393-396, (2008). Principles and Methods of Toxicology. Boca Raton, FL, Taylor and Francis: 2193
- ↑ Weisenthal, Dill, Kurnick and Lippman (1983). Comparison of dye exclusion assays with a clonogenic assay in the determination of drug-induced cytotoxicity. Cancer Res. 43: 258-264, Elia, Storer, Harmon, Kraynak, McKelvey, Hertzog, Keenan, DeLuca and Nichols (1993). Cytotoxicity as measured by trypan blue as a potentially confounding variable in the in vitro alkaline elution/rat hepatocyte assay. Mutat Res. 291: 193-205